Fenofibrate (part 1 of 2)
Homo sapiens, Comparative Toxicogenomics Database, MeSH D011345

Fenofibrate results in increased expression of mRNA:
- AADAC, ACAA2, ALPK2, ANGPTL4, ATP2B4, BMF, C19orf12, CCL13, CD14, CD36, CDK20, CPT2, CREB3L3, CYP2C19, CYP2C8, CYP4A11, CYP4A22, CYP4X1, ETFA, ETFDH, FAH, FAM222A, FAM241A, GALT, GK, GRM3, HADHA, HMGCS2, HSD11B1, HSD17B4, IRAK2, IRF7, KCNK13, KLF10, KLF11, LAMA4, LBH, LDHB, LPCAT2, LPCAT3, LRRC31, LYRM1, MERTK, MMD, N4BP2L1, OASL, OR7E14P, PANK1, PCK1, PDK4, PEMT, PEX11A, PKIB, PLA1A, PLIN1, PLIN2, PLIN4, POR, SGK2, SH3BGRL2, SLC16A13, SLC25A20, SLC25A34, SLC27A2, SPNS2, TDO2, TNFRSF21, TRIM24, TXNIP, UGT1A1, VNN1, ZNF385D (PMID 25572481)
- AIFM2, AKR1C2, ANKRA2, ARFGEF2, ASNS, ATF3, BCAT2, CTH, DDIT3, DHX37, DUSP5, EIF1, ELK4, ENO1, EPRS1, FAM89A, GARS1, GBE1, GCLM, GCNT3, GDF15, GPAT3, GPHN, HERC3, HMOX1, IARS1, ITFG2, LARS1, MAFG, PHGDH, PPP1R15A, SH3TC1, SIK1, SLC1A7, SLC3A2, SLC6A9, SLC7A1, SLC7A5, SRXN1, STRBP, TFE3, TNFRSF10B, TXNRD1, VARS1, YARS1 (PMID 25596134)
- ACAA1, ACADM, ACADVL, ACAT1, ACO2, ACOX1, ACSL1, ALDH6A1, ECHS1, FABP1, HADH, HADHB, IDH3B, LPL, MDH2, PGM1, SLC27A4, UCP2 (PMID 24752549)
- ABCA1, NR1H2, NR1H3, PPARD, PPARG (PMID 19201410)
- ALOX12, FABP4, PPARA (PMID 12759900)
- ABCB4, CYP3A7 (PMID 19118567)
- UGT1A3, UGT2B4 (PMID 17058234)
- CAV1 (PMID 15314095)
- CPT1A (PMID 17070643)
- FADS1 (PMID 17655842)
- FGF21 (PMID 22338096)
- NEAT1 (PMID 31311324)
- NR0B2 (PMID 19593819)
- PCK2 (PMID 16569247)

Fenofibrate results in decreased expression of mRNA:
- ABI3BP, ACSS2, ADH1C, ADH4, AGXT2, ALPL, AQP9, CCN1, ENPP2, ETNK2, FMO5, G6PC1, GCAT, GNMT, HOGA1, INSIG1, MFSD2A, MS4A10, MYLK, PKLR, PLCXD3, PRODH, PTPRQ, SLC10A1, THRSP, TMEM120A, TNFRSF11B, VSIR (PMID 25572481)
- ADCY1, BCAT1, BCL3, BHLHE40, CCNG2, DDIT4, ENTPD7, FAS, H1-2, NEDD9, NREP, NUAK1, ORAI3, PODXL, RAB31, RARA, RO60, RXRA, SLCO2B1, SORL1, SULF2, TP53I3, TP53INP1, TRIAP1 (PMID 25596134)
- BCL2A1, BCL2L1, BIRC3, CD40, TNF (PMID 20520642)
- CCND1, MAT2A, PPARA (PMID 16569247)
- APOA1 (PMID 7983038)
- APOC3 (PMID 24752549)
- BCL2 (PMID 15843896)
- CYP7A1 (PMID 14685799)
- SEMA6B (PMID 16525649)
- TRIB3 (PMID 32929351)

Fenofibrate results in increased expression of protein:
- ACOX1, ACSL1, LPL, PPARA, SDHB, SLC27A4, SUCLG1, UCP2 (PMID 24752549)
- CCND1, PCNA (PMID 29134746)
- HMOX1, SIRT1 (PMID 34520103)
- ABCA1 (PMID 19201410)
- ADIPOQ (PMID 16443859)
- FGF21 (PMID 22338096)
- NR0B2 (PMID 19593819)
- PCSK9 (PMID 21411093)
- PON1 (PMID 16123850)
- PRKAG1 (PMID 25545733)
- SCARB1 (PMID 16816107)

Fenofibrate results in decreased expression of protein:
- MMP1, MMP2, MMP7, MMP9 (PMID 25545733)
- ACACA, APOC3 (PMID 24752549)
- CASP3, CDKN1B (PMID 29134746)
- CCND1, TNF (PMID 20520642)
- APOA1 (PMID 19445040)
- APOB (PMID 21411093)
- CD40LG (PMID 16443859)
- CRP (PMID 16123850)
- SEMA6B (PMID 16525649)

Fenofibrate affects the activity of protein:
- AHR, ATF4, HIF1A, NFE2L2, PPARG, TP53, XBP1 (PMID 25596134)

Fenofibrate results in decreased activity of protein:
- CYP1A1, CYP1B1 (PMID 33814510)
- ABCB11 (PMID 20829430)
- AKR1B10 (PMID 18325492)
- CYP2C8 (PMID 15601807)
- PLA2G7 (PMID 16911813)

Fenofibrate affects the expression of protein:
- CYP2C8, CYP2J2, EPHX2 (PMID 29960002)

Fenofibrate results in increased activity of protein:
- LPL (PMID 8593127)
- NOS3 (PMID 20580385)

Fenofibrate results in increased phosphorylation of protein:
- NOS3 (PMID 16442496)
- PRKAB1 (PMID 25545733)

Fenofibrate results in decreased activity of protein mutant form:
- AKR1B10 (PMID 18325492)

Fenofibrate results in increased cleavage of protein:
- CASP3 (PMID 20520642)

Fenofibrate results in increased expression of mRNA alternative form:
- NEAT1 (PMID 31311324)

Fenofibrate affects the localization of protein:
- NFKB1 (PMID 25545733)

Fenofibrate results in decreased expression of protein modified form:
- NFKBIA (PMID 25545733)

Fenofibrate results in decreased susceptibility to protein:
- TNF (PMID 12586603)

Interactions in context:
- Fenofibrate inhibits the reaction [ABCB1 protein results in increased transport of Vincristine] (PMID 16316932)
- Fenofibrate inhibits the reaction [ABCB11 protein results in increased transport of Taurocholic Acid] (PMID 24014644)
- Fenofibrate inhibits the reaction [[Fructose co-treated with Palmitic Acid] results in decreased expression of ACACA protein modified form] (PMID 32730863)
- Fenofibrate inhibits the reaction [[Fructose co-treated with Palmitic Acid] results in increased expression of ACACA protein] (PMID 32730863)
- [Fenofibrate co-treated with Fatty Acids, Nonesterified] results in increased expression of ACOX1 protein (PMID 24735863)
- [Fenofibrate co-treated with Oleic Acid] results in increased expression of ACOX1 mRNA (PMID 24534255)
- Fenofibrate inhibits the reaction [Fatty Acids, Nonesterified results in decreased expression of ACOX1 mRNA] (PMID 24735863)
- Fenofibrate inhibits the reaction [Fatty Acids, Nonesterified results in decreased expression of ACOX1 protein] (PMID 24735863)
- Fenofibrate promotes the reaction [Fatty Acids, Nonesterified results in increased expression of ACOX1 mRNA] (PMID 24735863)
- PPARA protein promotes the reaction [Fenofibrate results in increased expression of ACOX1 protein] (PMID 24752549)
- PPARA protein promotes the reaction [Fenofibrate results in increased expression of ACSL1 protein] (PMID 24752549)
- Fenofibrate inhibits the reaction [TGFB1 protein results in increased expression of ACTA2 mRNA] (PMID 32613381)
- [candesartan co-treated with Fenofibrate] results in increased expression of ADIPOQ protein (PMID 16443859)
- Fenofibrate inhibits the reaction [Fatty Acids, Nonesterified results in decreased expression of ADIPOQ protein] (PMID 24735863)
- Fenofibrate inhibits the reaction [AKR1B10 protein results in increased reduction of Daunorubicin] (PMID 19028477)
- Fenofibrate inhibits the reaction [AKR1B10 protein results in increased reduction of Glyceraldehyde] (PMID 19028477)
- dorsomorphin inhibits the reaction [Fenofibrate inhibits the reaction [ALB protein modified form results in increased expression of ICAM1 mRNA]] (PMID 20580385)
- dorsomorphin inhibits the reaction [Fenofibrate inhibits the reaction [ALB protein modified form results in increased expression of SELE mRNA]] (PMID 20580385)
- dorsomorphin inhibits the reaction [Fenofibrate inhibits the reaction [ALB protein modified form results in increased expression of VCAM1 mRNA]] (PMID 20580385)
- Fenofibrate inhibits the reaction [ALB protein modified form results in increased degradation of NFKBIA protein] (PMID 20580385)
- Fenofibrate inhibits the reaction [ALB protein modified form results in increased expression of ICAM1 mRNA] (PMID 20580385)
- Fenofibrate inhibits the reaction [ALB protein modified form results in increased expression of NFKB1 protein] (PMID 20580385)
- Fenofibrate inhibits the reaction [ALB protein modified form results in increased expression of RELA protein] (PMID 20580385)
- Fenofibrate inhibits the reaction [ALB protein modified form results in increased expression of SELE mRNA] (PMID 20580385)
- Fenofibrate inhibits the reaction [ALB protein modified form results in increased expression of VCAM1 mRNA] (PMID 20580385)
- PRKAA1 protein affects the reaction [Fenofibrate results in decreased susceptibility to ALB protein modified form] (PMID 20580385)
- Fenofibrate promotes the reaction [APOA1 protein results in increased secretion of Lipids] (PMID 19201410)
- PPARA protein inhibits the reaction [Fenofibrate results in decreased expression of APOA1 mRNA] (PMID 7983038)
- Fenofibrate affects the reaction [PSEN1 protein affects the cleavage of APP protein] (PMID 17962197)
- Fenofibrate inhibits the reaction [Oxygen deficiency results in increased expression of CA9 mRNA] (PMID 34520103)
- Fenofibrate inhibits the reaction [Oxygen deficiency results in increased expression of CA9 protein] (PMID 34520103)
- [ESR1 protein results in increased susceptibility to Estradiol] inhibits the reaction [Fenofibrate results in decreased expression of CASP3 protein] (PMID 29134746)
- Fenofibrate inhibits the reaction [[Fructose co-treated with Palmitic Acid] results in increased activity of CASP3 protein] (PMID 32730863)
- Fenofibrate inhibits the reaction [Glucose results in increased expression of CCL2 mRNA] (PMID 16600694, 19132243)
- Fenofibrate inhibits the reaction [Glucose results in increased expression of CCL2 protein] (PMID 16600694, 19132243)
- Fenofibrate inhibits the reaction [Glucose results in increased secretion of CCL2 protein] (PMID 16600694)
- Fenofibrate inhibits the reaction [[osteum co-treated with Palmitic Acid co-treated with Glucose co-treated with INS protein co-treated with TNF protein co-treated with IL1B protein co-treated with TNF protein] results in increased secretion of CCL2 protein] (PMID 32613381)
- Fenofibrate inhibits the reaction [Chenodeoxycholic Acid results in increased expression of CCL5 mRNA] (PMID 12126966)
- Fenofibrate inhibits the reaction [Chenodeoxycholic Acid results in increased expression of CCL5 protein] (PMID 12126966)
- Fenofibrate inhibits the reaction [TNF protein results in increased expression of CCL5 mRNA] (PMID 12586603)
- Fenofibrate inhibits the reaction [TNF protein results in increased expression of CCL5 protein] (PMID 12586603)
- ESR1 protein inhibits the reaction [Fenofibrate results in increased expression of CCND1 protein] (PMID 29134746)
- Estradiol inhibits the reaction [Fenofibrate results in increased expression of CCND1 protein] (PMID 29134746)
- Fenofibrate inhibits the reaction [[osteum co-treated with Palmitic Acid co-treated with Glucose co-treated with INS protein co-treated with TNF protein co-treated with IL1B protein co-treated with TNF protein] results in decreased expression of CD36 mRNA] (PMID 32613381)
- candesartan promotes the reaction [Fenofibrate results in decreased expression of CD40LG protein] (PMID 16443859)
- Fenofibrate promotes the reaction [candesartan results in decreased expression of CD40LG protein] (PMID 16443859)
- ESR1 protein inhibits the reaction [Fenofibrate results in decreased expression of CDKN1B protein] (PMID 29134746)
- Estradiol inhibits the reaction [Fenofibrate results in decreased expression of CDKN1B protein] (PMID 29134746)
- Fenofibrate inhibits the reaction [TGFB1 protein results in increased expression of COL1A1 mRNA] (PMID 19593819)
- NR0B2 protein promotes the reaction [Fenofibrate inhibits the reaction [TGFB1 protein results in increased expression of COL1A1 mRNA]] (PMID 19593819)
- Fenofibrate affects the reaction [[osteum co-treated with Palmitic Acid co-treated with Glucose co-treated with INS protein co-treated with TNF protein co-treated with IL1B protein co-treated with TNF protein] affects the expression of CPT1A mRNA] (PMID 32613381)
- Fenofibrate inhibits the reaction [Fatty Acids, Nonesterified results in decreased expression of CPT1A protein] (PMID 24735863)
- Fenofibrate promotes the reaction [Fatty Acids, Nonesterified results in increased expression of CPT1A mRNA] (PMID 24735863)
- Fenofibrate promotes the reaction [Oleic Acid results in increased expression of CPT1A mRNA] (PMID 24534255)
- [Oleic Acid co-treated with Fenofibrate] results in increased expression of CPT2 mRNA (PMID 24534255)
- candesartan promotes the reaction [Fenofibrate results in decreased expression of CRP protein] (PMID 16443859)
- Fenofibrate promotes the reaction [candesartan results in decreased expression of CRP protein] (PMID 16443859)
- Fenofibrate inhibits the reaction [Glucose results in increased expression of CX3CL1 mRNA] (PMID 19132243)
- Fenofibrate inhibits the reaction [Glucose results in increased expression of CX3CL1 protein] (PMID 19132243)
- Fenofibrate inhibits the reaction [[Fructose co-treated with Palmitic Acid] results in increased expression of CYCS protein] (PMID 32730863)
- Fenofibrate inhibits the reaction [[Fructose co-treated with Palmitic Acid] results in increased expression of DNM1L protein] (PMID 32730863)
- [Oleic Acid co-treated with Fenofibrate] affects the expression of ELOVL6 mRNA (PMID 24534255)
- ESR1 protein inhibits the reaction [Estradiol inhibits the reaction [Fenofibrate inhibits the reaction [ESR1 protein binds to PPARA protein]]] (PMID 29134746)
- ESR1 protein inhibits the reaction [Fenofibrate inhibits the reaction [ESR1 protein binds to PPARA protein]] (PMID 29134746)
- ESR1 protein inhibits the reaction [Fenofibrate results in increased expression of PCNA protein] (PMID 29134746)
- Estradiol inhibits the reaction [ESR1 protein inhibits the reaction [Fenofibrate inhibits the reaction [ESR1 protein binds to PPARA protein]]] (PMID 29134746)
- Estradiol inhibits the reaction [Fenofibrate inhibits the reaction [ESR1 protein binds to PPARA protein]] (PMID 29134746)
- Fenofibrate inhibits the reaction [ESR1 protein binds to PPARA protein] (PMID 29134746)
- Fenofibrate promotes the reaction [Warfarin results in decreased expression of F2 protein] (PMID 9681093)
- Fenofibrate promotes the reaction [Warfarin results in decreased expression of F7 protein] (PMID 9681093)
- beta-hydroxy simvastatin acid promotes the reaction [Fenofibrate results in increased expression of FADS1 mRNA] (PMID 17655842)
- Fenofibrate promotes the reaction [beta-hydroxy simvastatin acid results in increased expression of FADS1 mRNA] (PMID 17655842)
- Fenofibrate inhibits the reaction [[Fructose co-treated with Palmitic Acid] results in increased expression of FASN protein] (PMID 32730863)
- [Oleic Acid co-treated with Fenofibrate] affects the expression of FASN mRNA (PMID 24534255)
- Fenofibrate inhibits the reaction [[Fructose co-treated with Palmitic Acid] results in increased expression of FIS1 protein] (PMID 32730863)
- Fenofibrate inhibits the reaction [GSTP1 protein results in increased metabolism of 1-chloro-2,4-dinitrobenzene-glutathione conjugate] (PMID 23769903)
- Fenofibrate inhibits the reaction [Oxygen deficiency results in increased expression of HIF1A protein] (PMID 34520103)
- Fenofibrate results in decreased expression of and results in increased degradation of HIF1A protein (PMID 34520103)
- HLA-A gene polymorphism affects the susceptibility to Fenofibrate (PMID 28043905)
- dorsomorphin inhibits the reaction [Fenofibrate results in increased expression of HMOX1 protein] (PMID 34520103)
- IL6 promoter polymorphism affects the susceptibility to Fenofibrate (PMID 16607077)
- Fenofibrate inhibits the reaction [Glucose results in increased expression of JUN protein] (PMID 16600694)
- Fenofibrate inhibits the reaction [Arsenic Trioxide results in decreased expression of and results in decreased secretion of LEP protein] (PMID 32929351)
- PPARA protein promotes the reaction [Fenofibrate results in increased expression of LPL protein] (PMID 24752549)
- Fenofibrate inhibits the reaction [[Fructose co-treated with Palmitic Acid] results in decreased expression of MFN2 protein] (PMID 32730863)
- Fenofibrate inhibits the reaction [Dinoprostone results in increased expression of MMP9 mRNA] (PMID 19880272)
- Fenofibrate inhibits the reaction [Dinoprostone results in increased secretion of MMP9 protein] (PMID 19880272)
- Fenofibrate inhibits the reaction [Lipopolysaccharides results in increased secretion of MMP9 protein] (PMID 21075133)
- Fenofibrate inhibits the reaction [[Fructose co-treated with Palmitic Acid] results in decreased expression of NFE2L2 protein] (PMID 32730863)
- dorsomorphin inhibits the reaction [Fenofibrate results in increased activity of NOS3 protein] (PMID 20580385)
- Fenofibrate inhibits the reaction [Wortmannin results in decreased phosphorylation of NOS3 protein] (PMID 16442496)
- PRKAA1 protein affects the reaction [Fenofibrate results in increased activity of NOS3 protein] (PMID 20580385)
- Dactinomycin inhibits the reaction [Fenofibrate results in increased expression of NR0B2 mRNA] (PMID 19593819)
- dorsomorphin inhibits the reaction [Fenofibrate results in increased expression of NR0B2 mRNA] (PMID 19593819)
- NR0B2 protein promotes the reaction [Fenofibrate inhibits the reaction [NR4A1 protein results in increased expression of SERPINE1 mRNA]] (PMID 19593819)
- NR0B2 protein promotes the reaction [Fenofibrate inhibits the reaction [SMAD3 protein results in increased expression of SERPINE1 mRNA]] (PMID 19593819)
- NR0B2 protein promotes the reaction [Fenofibrate inhibits the reaction [SMAD4 protein results in increased expression of SERPINE1 mRNA]] (PMID 19593819)
- NR0B2 protein promotes the reaction [Fenofibrate inhibits the reaction [TGFB1 protein results in increased expression of SERPINE1 mRNA]] (PMID 19593819)
- NR0B2 protein promotes the reaction [Fenofibrate inhibits the reaction [TNF protein results in increased expression of SERPINE1 mRNA]] (PMID 19593819)
- pyrazolanthrone inhibits the reaction [Fenofibrate results in increased expression of NR0B2 mRNA] (PMID 19593819)
- NR1H3 protein affects the reaction [Fenofibrate results in increased expression of PPARA mRNA] (PMID 19201410)
- NR1H3 protein affects the susceptibility to Fenofibrate (PMID 19201410)
- [Oleic Acid co-treated with Fenofibrate] affects the expression of NR1H3 mRNA (PMID 24534255)
- [Oleic Acid co-treated with Fenofibrate] results in decreased expression of NR1H4 mRNA (PMID 24534255)
